# Methamphetamine hydrochloride (JP18/USP)
KEGG drug D02242
Also called: Desoxyn (TN)

Properties
* Formula: C10H15N. HCl
* Exact mass: 185.0971
* Mol weight: 185.69

Efficacy
* Psychostimulant, Stimulant (central)

Diseases
* Attention deficit disorder with hyperactivity

Targets
* SLC6A3 (DAT1)
* SLC6A2 (NAT1)
* SLC6A4 (HTT)
* SLC18A2 (VMAT2)
* SLC18A1 (VMAT1)

Pathways of the targets
* Synaptic vesicle cycle (hsa04721)
* Serotonergic synapse (hsa04726)
* Dopaminergic synapse (hsa04728)
* Amphetamine addiction (hsa05031)

Metabolism
* Enzyme: CYP2D6

Class
* Neuropsychiatric agent
* DG01971  Agents for narcolepsy
* Metabolizing enzyme substrate
* DG01644  CYP2D6 substrate

Classification
* Anatomical Therapeutic Chemical (ATC) classification > N NERVOUS SYSTEM > N06 PSYCHOANALEPTICS > N06B PSYCHOSTIMULANTS, AGENTS USED FOR ADHD AND NOOTROPICS > N06BA Centrally acting sympathomimetics > N06BA03 Metamfetamine
* USP drug classification > Central Nervous System Agents > Attention Deficit Hyperactivity Disorder Agents, Amphetamines > Methamphetamine
* Therapeutic category of drugs in Japan > 1  Agents affecting nervous system and sensory organs > 11  Agents affecting central nervous system > 115  Stimulants > 1151  Amphetamines
* Drug groups > Neuropsychiatric agent > DG01971  Agents for narcolepsy > DG00968  Methamphetamine
* Drug groups > Metabolizing enzyme substrate > DG01644  CYP2D6 substrate > DG00968  Methamphetamine
* Target-based classification of drugs > Transporters > Solute carrier family > SLC6 > SLC6A2 (NAT1)
* Target-based classification of drugs > Transporters > Solute carrier family > SLC6 > SLC6A3 (DAT1)
* Target-based classification of drugs > Transporters > Solute carrier family > SLC6 > SLC6A4 (HTT)
* Target-based classification of drugs > Transporters > Solute carrier family > SLC18 > SLC18A1 (VMAT1)
* Target-based classification of drugs > Transporters > Solute carrier family > SLC18 > SLC18A2 (VMAT2)
* Drugs listed in the Japanese Pharmacopoeia > Chemicals
* Drug metabolizing enzymes and transporters [br08309.html] > Drug metabolizing enzymes

Comment
* Therapeutic category: 1151
* ATC code: N06BA03
* Chemical structure group: DG00968
* Product (DG00968): D02242<JP/US>

Cross-references
* CAS: 51-57-0
* PubChem: 7849301
* LigandBox: D02242
* NIKKAJI: J231.291C
